dimethoxycurcumin
Homo sapiens, Comparative Toxicogenomics Database, MeSH C521105

Dimethoxycurcumin results in increased expression of mRNA:
- BAK1, CASP7, CDKN1A, CYP1A2, CYP2C19, CYP2E1, GADD45A, PARP1 (PMID 31513842)
- BBC3, CYP3A4, MYC (PMID 33582110)

Dimethoxycurcumin results in decreased expression of protein:
- ATR, CAT, CDKN1A, MDM2, PRDX2, SOD1, SOD2, TXN (PMID 31513842)

Dimethoxycurcumin results in decreased expression of mRNA:
- BAX (PMID 31513842)
- TNF (PMID 33582110)

Dimethoxycurcumin results in increased activity of protein:
- CASP3 (PMID 21221209)
- CASP9 (PMID 33582110)

Dimethoxycurcumin results in decreased phosphorylation of protein:
- CHEK1, TP53 (PMID 31513842)

Dimethoxycurcumin affects the localization of protein:
- CYCS (PMID 21221209)

Dimethoxycurcumin results in increased phosphorylation of protein:
- H2AX (PMID 31513842)

Interactions in context:
- Acetylcysteine inhibits the reaction [dimethoxycurcumin results in increased activity of CASP3 protein] (PMID 21221209)
- Acetylcysteine inhibits the reaction [dimethoxycurcumin affects the localization of CYCS protein] (PMID 21221209)

Effects on cell and tissue processes:
- dimethoxycurcumin results in increased apoptotic process, in Hep G2 Cells (PMID 31513842)
- dimethoxycurcumin results in increased apoptotic process, in Kidney, Cell Line, Tumor (PMID 33582110)
- dimethoxycurcumin results in decreased cell population proliferation, in Kidney, Cell Line, Tumor (PMID 33582110)
- dimethoxycurcumin results in decreased cellular metabolic process, in Hep G2 Cells (PMID 31513842)
- dimethoxycurcumin results in decreased cellular metabolic process, in Kidney, Cell Line, Tumor (PMID 33582110)
- dimethoxycurcumin results in increased cellular response to DNA damage stimulus, in Hep G2 Cells (PMID 31513842)
- dimethoxycurcumin results in increased cellular response to DNA damage stimulus, in Kidney, Cell Line, Tumor (PMID 33582110)
- dimethoxycurcumin results in increased cysteine-type endopeptidase activity, in Kidney, Cell Line, Tumor (PMID 33582110)
- dimethoxycurcumin affects mitotic spindle organization, in Kidney, Cell Line, Tumor (PMID 33582110)
- dimethoxycurcumin results in increased negative regulation of mitotic cell cycle, in Hep G2 Cells (PMID 31513842)
- dimethoxycurcumin affects spindle assembly, in Hep G2 Cells (PMID 31513842)
